Regulated entity: arachidonic acid
Type: small molecule
Organism: Homo sapiens
Identifier: CHEBI:15843

Curated causal relations that act on it:
- PLA2G4A (Cytosolic phospholipase A2) up-regulates arachidonic acid (small molecule) by chemical modification.
  Evidence (PMID 6810878; Homo sapiens): Alternatively, a phospholipase a2 may indeed deacylate the phosphatidylinositol, but the point of debate here is whether deacylation constitutes a significant component of the arachidonate liberation.